An enzyme

Reaction:
- gibberellin 44 + 2-oxoglutarate + O2 = gibberellin 19 + succinate + CO2

Reactions in KEGG:
- Gibberellin A44 diacid + 2-Oxoglutarate + Oxygen <=> Gibberellin A19 + Succinate + CO2 + H2O (R03806)
- Gibberellin A19 + 2 2-Oxoglutarate + 2 Oxygen <=> Gibberellin A20 + 3 CO2 + 2 Succinate + H2O (R03807)
- Gibberellin A53 + 2-Oxoglutarate + Oxygen <=> Gibberellin A44 diacid + Succinate + CO2 (R05097)
- Gibberellin A12 + 2-Oxoglutarate + Oxygen <=> Gibberellin A15 open lactone + Succinate + CO2 (R06322)
- Gibberellin A15 open lactone + 2-Oxoglutarate + Oxygen <=> Gibberellin A24 + Succinate + CO2 + H2O (R06323)
- Gibberellin A24 <=> Gibberellin A9 + CO2 (R06326)
- Gibberellin A44 + 2-Oxoglutarate + Oxygen <=> Gibberellin A19 + Succinate + CO2 (R07184)

Substrates:
- gibberellin 44; 2-oxoglutarate; O2

Products:
- gibberellin 19; succinate; CO2

Pathways:
- Diterpenoid biosynthesis (map00904)
- Metabolic pathways (map01100)
- Biosynthesis of secondary metabolites (map01110)

The enzyme described above: gibberellin-44 dioxygenase
EC 1.14.11.12
Class: Oxidoreductases > Acting on paired donors, with incorporation or reduction of molecular oxygen > With 2-oxoglutarate as one donor, and incorporation of one atom of oxygen into each donor
Systematic name: (gibberellin-44),2-oxoglutarate:oxygen oxidoreductase
Also called: oxygenase, gibberellin A44 oxidase; (gibberellin-44), 2-oxoglutarate:oxygen oxidoreductase

Comment:
- Requires Fe2+.

Orthologs:
- gibberellin-44 dioxygenase (GA20ox, K05282): Arabidopsis GA20OX5, GA20OX4, GA20OX1, GA20OX3, GA20OX2

History:
- EC 1.14.11.12 created 1990

References:
- Gilmour SJ et al. Partial Purification of Gibberellin Oxidases from Spinach Leaves. Plant Physiol 85:87-90 (1987) PMID:16665690
